Plxnd1 (MGI:MGI:2154244)
Organism: Mus musculus
Type: Gene Ontology causal activity model

Annotated activities:
- Plxnd1 acts causally upstream of or within branching involved in blood vessel morphogenesis (occurs in 4th arch artery) [PMID 15239958]
- Plxnd1 acts causally upstream of or within coronary vasculature development [PMID 25807483]
- Plxnd1 acts causally upstream of or within cardiac septum development [PMID 25807483]
- Plxnd1 acts causally upstream of or within aorta development [PMID 25807483]
- Plxnd1 acts causally upstream of or within branching involved in blood vessel morphogenesis (occurs in 3rd arch artery) [PMID 15239958]
- Plxnd1 acts causally upstream of or within kidney development [PMID 27002738]
- Plxnd1 acts causally upstream of or within positive regulation of protein binding [PMID 15239958]
- Plxnd1 acts causally upstream of or within semaphorin-plexin signaling pathway [PMID 15239958]
- Plxnd1 acts causally upstream of or within branching involved in blood vessel morphogenesis [PMID 23918385]
- Plxnd1 acts causally upstream of or within dichotomous subdivision of terminal units involved in salivary gland branching [PMID 17626059]
- Plxnd1 acts causally upstream of or within branching involved in blood vessel morphogenesis (occurs in 6th arch artery) [PMID 15239958]
- Plxnd1 acts causally upstream of or within outflow tract morphogenesis [PMID 23918385]
- Plxnd1 has protein binding; input Nrp1 [PMID 15239958]
- Plxnd1 has semaphorin receptor activity [PMID 15239958]
Other statements:
- Plxnd1 (located in plasma membrane) [PMID 15239958]